Organism: Escherichia coli K-12 MG1655
EC: 1.3.5.1
Location: Cell inner membrane; Peripheral membrane protein; Cytoplasmic side
General function: Involved in electron carrier activity
Specific function: Two distinct, membrane-bound, FAD-containing enzymes are responsible for the catalysis of fumarate and succinate interconversion; the fumarate reductase is used in anaerobic growth, and the succinate dehydrogenase is used in aerobic growth

Reactions
Succinic acid + Acceptor <=> Fumaric acid + Reduced acceptor
Succinic acid + Ubiquinone-8 => Fumaric acid + Ubiquinol 8 + Ubiquinol-8
Succinic acid + Coenzyme Q9 => Fumaric acid + Ubiquinol-9
Ubiquinone-0 + Succinic acid => Ubiquinol-0 + Fumaric acid
Succinic acid + acceptor => Fumaric acid + reduced acceptor

Metabolites
FAD; FADH2; Fumaric acid; Hydroquinone; Quinone; Succinic acid; Ubiquinol-1; Ubiquinol-10; Ubiquinol-2; Ubiquinol-3; Ubiquinol-4; Ubiquinol-5; Ubiquinol-6; Ubiquinol-7; Ubiquinol-8; Ubiquinol-9; Ubiquinone-0; Ubiquinone-1; Ubiquinone-10; Ubiquinone-2; Ubiquinone-3; Ubiquinone-4; Ubiquinone-5; Ubiquinone-6; Ubiquinone-7; Ubiquinone-8

Gene Ontology
Function: adenyl nucleotide binding; binding; catalytic activity; electron carrier activity; FAD or FADH2 binding; nucleoside binding; oxidoreductase activity; oxidoreductase activity, acting on the CH-CH group of donors; purine nucleoside binding
Process: acetyl-CoA catabolic process; acetyl-CoA metabolic process; cellular metabolic process; coenzyme metabolic process; cofactor metabolic process; electron transport chain; generation of precursor metabolites and energy; metabolic process; oxidation reduction; tricarboxylic acid cycle

References
PMID 9278503, PMID 6388571, PMID 16738553, PMID 16407191, PMID 9298646, PMID 8905232, PMID 19710024, PMID 16079137, PMID 9600841, PMID 6383359, PMID 12560550, PMID 18723842

Protein: Succinate dehydrogenase flavoprotein subunit (sdhA, b0723, UniProt P0AC41)